An enzyme

This enzyme is Transferred to 3.4.23.1.
EC 3.4.4.1
Class: Hydrolases > Acting on peptide bonds (peptidases) > Peptidyl peptide hydrolases (deleted sub-subclass)

Comment:
  Transferred entry: pepsin. Now EC 3.4.23.1, pepsin A

History:
  EC 3.4.4.1 created 1961, deleted 1972
